Bariatric and metabolic surgery in the development, diagnosis, and treatment of endometrial cancer
The role of bariatric and metabolic surgery in the development, diagnosis, and treatment of endometrial cancer. Robert C. Ross, et al. Front Surg. 2022;9:943544. PMC9470773, F3

Tyrosine kinase receptors involved in angiogenesis and cell proliferation. Obesity promotes proangiogenic factors that act at the receptor level. Cancer cells that are able to evade hormonal resistance are proposed to do so through an activation of the PI3K pathway, but MTOR inhibition can be used to overcome this.

Text mining of the figure suggests these Mus musculus genes: ras, Mtor, Pten
